superpathway of pyrimidine deoxyribonucleotides de novo biosynthesis (E. coli) (MetaCyc pathway; reactions matched in BKMS-react)

- thymidylate synthase (EC 2.1.1.45) [Homo sapiens TYMS; Mus musculus Tyms; Saccharomyces cerevisiae S288C CDC21; Escherichia coli K-12 thyA; Arabidopsis thaliana THY-1, THY-2; Bacillus subtilis subsp. subtilis str. 168 thyA1, thyA2]: 5,10-methylenetetrahydrofolate + dUMP = dihydrofolate + dTMP
   note: natural substrates
   ids: KEGG R02101; MetaCyc THYMIDYLATESYN-RXN; SABIO-RK 88; BRENDA BR43900,BS319728
- thymidine kinase (EC 2.7.1.21) [Homo sapiens TK1, TK2; Mus musculus Tk1, Tk2; Escherichia coli K-12 tdk; Arabidopsis thaliana TK1A, TK1B; Bacillus subtilis subsp. subtilis str. 168 tdk]; T2-induced deoxynucleotide kinase (EC 2.7.4.12); (deoxy)nucleoside-phosphate kinase (EC 2.7.4.13); thiamine-phosphate kinase (EC 2.7.4.16) [Escherichia coli K-12 thiL; Bacillus subtilis subsp. subtilis str. 168 thiL]; adenylate kinase (EC 2.7.4.3) [Homo sapiens AK1, AK2, AK5, AK6, AK7, AK8; Mus musculus Ak1, Ak2, Ak5, Ak6, Ak7, Ak8; Saccharomyces cerevisiae S288C ADK1, FAP7; Escherichia coli K-12 adk; Arabidopsis thaliana ADK, At5g47840, ADK2, ADK1, At5g35170, At2g39270, AAK6, At3g01820; Bacillus subtilis subsp. subtilis str. 168 adk]; nucleoside-phosphate kinase (EC 2.7.4.4) [Homo sapiens AK1, AK4, AK9; Mus musculus Ak1, Ak4, Ak9]; guanylate kinase (EC 2.7.4.8) [Homo sapiens GUK1; Mus musculus Guk1; Saccharomyces cerevisiae S288C GUK1; Escherichia coli K-12 gmk; Arabidopsis thaliana GK-1, GK-2, GK3; Bacillus subtilis subsp. subtilis str. 168 gmk]; dTMP kinase (EC 2.7.4.9) [Homo sapiens DTYMK; Mus musculus Dtymk; Saccharomyces cerevisiae S288C CDC8; Escherichia coli K-12 tmk; Arabidopsis thaliana ZEU1; Bacillus subtilis subsp. subtilis str. 168 tmk]: ATP + thiamine phosphate = ADP + thiamine diphosphate
   note: natural substrates
   ids: KEGG R00617,R02094; MetaCyc DTMPKI-RXN,THI-P-KIN-RXN; SABIO-RK 1007,14622,91; BRENDA BR47844,BR48076
- ribonucleoside-diphosphate reductase (EC 1.17.4.1) [Homo sapiens RRM1, RRM2B, RRM2; Mus musculus Rrm1, Rrm2b, Rrm2; Saccharomyces cerevisiae S288C RNR1, RNR2, RNR3, RNR4; Escherichia coli K-12 nrdA, nrdB, nrdE, nrdF; Arabidopsis thaliana RNR2B, RNR1, RNR2A, TSO2; Bacillus subtilis subsp. subtilis str. 168 nrdEB, nrdE, nrdF, yosP]; ribonucleoside-triphosphate reductase (thioredoxin) (EC 1.17.4.2): CDP + reduced thioredoxin = dCDP + oxidized thioredoxin + H2O
   note: natural substrates
   ids: KEGG R02024; MetaCyc CDPREDUCT-RXN; SABIO-RK 240; BRENDA BS287792
- ribonucleoside-diphosphate reductase (EC 1.17.4.1) [Homo sapiens RRM1, RRM2B, RRM2; Mus musculus Rrm1, Rrm2b, Rrm2; Saccharomyces cerevisiae S288C RNR1, RNR2, RNR3, RNR4; Escherichia coli K-12 nrdA, nrdB, nrdE, nrdF; Arabidopsis thaliana RNR2B, RNR1, RNR2A, TSO2; Bacillus subtilis subsp. subtilis str. 168 nrdEB, nrdE, nrdF, yosP]; ribonucleoside-triphosphate reductase (thioredoxin) (EC 1.17.4.2): UDP + reduced thioredoxin = dUDP + oxidized thioredoxin + H2O
   note: natural substrates, generic
   ids: KEGG R02018; MetaCyc UDPREDUCT-RXN; BRENDA BS287795
- nucleoside-diphosphate kinase (EC 2.7.4.6) [Homo sapiens CMPK2, AK1, AK4, AK5, AK7, AK8, AK9, CMPK1, NME6, NME1, NME2, NME3; Mus musculus Cmpk2, Ak1, Ak4, Ak5, Ak7, Ak8, Ak9, Cmpk1, Nme6, Nme1, Nme2, Nme3; Saccharomyces cerevisiae S288C YNK1; Escherichia coli K-12 ndk; Arabidopsis thaliana NDK1, NDPK2, NDPK3, NDK4, At1g17410; Bacillus subtilis subsp. subtilis str. 168 ndk]: ATP + dTDP = ADP + dTTP
   note: natural substrates
   ids: KEGG R02093; MetaCyc DTDPKIN-RXN; SABIO-RK 423; BRENDA BS358250
- ribonucleoside-triphosphate reductase (formate) (EC 1.1.98.6) [Escherichia coli K-12 nrdD]: CTP + formate = dCTP + CO2 + H2O
   note: natural substrates
   ids: MetaCyc RXN0-723; BRENDA BS439364
- ribonucleoside-triphosphate reductase (formate) (EC 1.1.98.6) [Escherichia coli K-12 nrdD]: UTP + formate = dUTP + CO2 + H2O
   note: natural substrates
   ids: MetaCyc RXN0-724; BRENDA BS439976
- ribonucleoside-diphosphate reductase (EC 1.17.4.1) [Homo sapiens RRM1, RRM2B, RRM2; Mus musculus Rrm1, Rrm2b, Rrm2; Saccharomyces cerevisiae S288C RNR1, RNR2, RNR3, RNR4; Escherichia coli K-12 nrdA, nrdB, nrdE, nrdF; Arabidopsis thaliana RNR2B, RNR1, RNR2A, TSO2; Bacillus subtilis subsp. subtilis str. 168 nrdEB, nrdE, nrdF, yosP]: dCDP + oxidized NrdH glutaredoxin-like protein + H2O = CDP + reduced NrdH glutaredoxin-like protein
   note: natural substrates, generic, protein
   ids: MetaCyc RIBONUCLEOSIDE-DIP-REDUCTII-RXN
- ribonucleoside-diphosphate reductase (EC 1.17.4.1) [Homo sapiens RRM1, RRM2B, RRM2; Mus musculus Rrm1, Rrm2b, Rrm2; Saccharomyces cerevisiae S288C RNR1, RNR2, RNR3, RNR4; Escherichia coli K-12 nrdA, nrdB, nrdE, nrdF; Arabidopsis thaliana RNR2B, RNR1, RNR2A, TSO2; Bacillus subtilis subsp. subtilis str. 168 nrdEB, nrdE, nrdF, yosP]: dUDP + oxidized NrdH glutaredoxin-like protein + H2O = UDP + reduced NrdH glutaredoxin-like protein
   note: natural substrates, generic, protein
   ids: MetaCyc RXN0-722
- nucleoside-diphosphate kinase (EC 2.7.4.6) [Homo sapiens CMPK2, AK1, AK4, AK5, AK7, AK8, AK9, CMPK1, NME6, NME1, NME2, NME3; Mus musculus Cmpk2, Ak1, Ak4, Ak5, Ak7, Ak8, Ak9, Cmpk1, Nme6, Nme1, Nme2, Nme3; Saccharomyces cerevisiae S288C YNK1; Escherichia coli K-12 ndk; Arabidopsis thaliana NDK1, NDPK2, NDPK3, NDK4, At1g17410; Bacillus subtilis subsp. subtilis str. 168 ndk]: ATP + dCDP = ADP + dCTP
   note: natural substrates
   ids: KEGG R02326; MetaCyc DCDPKIN-RXN; SABIO-RK 422; BRENDA BS358245
- dCTP deaminase (EC 3.5.4.13) [Homo sapiens CDADC1; Mus musculus Cdadc1; Escherichia coli K-12 dcd]: dCTP + H2O = dUTP + NH3
   note: natural substrates
   ids: KEGG R02325; MetaCyc DCTP-DEAM-RXN; BRENDA BR22734
- dUTP diphosphatase (EC 3.6.1.23) [Homo sapiens DUT; Mus musculus Dut; Saccharomyces cerevisiae S288C DUT1; Escherichia coli K-12 dut, nudI; Arabidopsis thaliana DUT; Bacillus subtilis subsp. subtilis str. 168 yncF, yosS]; ATP diphosphatase (EC 3.6.1.8) [Escherichia coli K-12 mazG]; nucleotide diphosphatase (EC 3.6.1.9) [Homo sapiens ASMTL, ENPP1, ENPP3, NUDT15; Mus musculus Enpp1, Enpp3, Nudt15; Saccharomyces cerevisiae S288C NPP1, NPP2, YOR111W; Escherichia coli K-12 yhdE, nudI; Bacillus subtilis subsp. subtilis str. 168 maf]: dUTP + H2O = dUMP + diphosphate
   note: natural substrates
   ids: KEGG R02100; MetaCyc DUTP-PYROP-RXN; SABIO-RK 365; BRENDA BR22764
- nucleoside-diphosphate kinase (EC 2.7.4.6) [Homo sapiens CMPK2, AK1, AK4, AK5, AK7, AK8, AK9, CMPK1, NME6, NME1, NME2, NME3; Mus musculus Cmpk2, Ak1, Ak4, Ak5, Ak7, Ak8, Ak9, Cmpk1, Nme6, Nme1, Nme2, Nme3; Saccharomyces cerevisiae S288C YNK1; Escherichia coli K-12 ndk; Arabidopsis thaliana NDK1, NDPK2, NDPK3, NDK4, At1g17410; Bacillus subtilis subsp. subtilis str. 168 ndk]: ADP + dUTP = ATP + dUDP
   note: natural substrates
   ids: KEGG R02331; MetaCyc DUDPKIN-RXN; SABIO-RK 421; BRENDA BS387815
Gene names in square brackets are Swiss-Prot proteins with that EC number.